(3R)-hydroxy-(15Z,18Z,21Z,24Z)-triacontatetraenoyl-CoA (cpd40720) in ModelSEED biochemistry

formula C51H82N7O18P3S, charge -4; SMILES CCCCC/C=C\C/C=C\C/C=C\C/C=C\CCCCCCCCCCC[C@@H](O)CC(=O)SCCNC(=O)CCNC(=O)[C@H](O)C(C)(C)COP(=O)([O-])OP(=O)([O-])OC[C@H]1O[C@@H](n2cnc3c(N)ncnc32)[C@H](O)[C@@H]1OP(=O)([O-])[O-]; InChIKey YBZJYHMAYFENAR-XQDVMTGESA-J

Synonyms: (3R,15Z,18Z,21Z,24Z)-3-hydroxytriacontatetraenoyl-coenzyme A(4-); (R)-3-OH-C30:4(omega-6)-CoA(4-); (R)-3-hydroxy-(15Z,18Z,21Z,24Z)-triacontatetraenoyl-CoA(4-); (R)-3-hydroxy-(15Z,18Z,21Z,24Z)-triacontatetraenoyl-coenzyme A(4-); 3'-phosphonatoadenosine 5'-{3-[(3R)-3-hydroxy-4-({3-[(2-{[(3R,15Z,18Z,21Z,24Z)-3-hydroxytriaconta-15,18,21,24-tetraenoyl]sulfanyl}ethyl)amino]-3-oxopropyl}amino)-2,2-dimethyl-4-oxobutyl] diphosphate}; D-3-hydroxy-(15Z,18Z,21Z,24Z)-triacontatetraenoyl-CoA(4-)

ChEBI 76430

Formed in:
- NADPH + H+ + 3-oxo-(15Z,18Z,21Z,24Z)-triacontatetraenoyl-CoA <=> NADP + (3R)-hydroxy-(15Z,18Z,21Z,24Z)-triacontatetraenoyl-CoA (rxn50971)
Consumed in:
- (3R)-hydroxy-(15Z,18Z,21Z,24Z)-triacontatetraenoyl-CoA <=> H2O + (2E,15Z,18Z,21Z,24Z)-triacontapentaenoyl-CoA (rxn50972)